Ligand: Endoglin (ENG)
Organism: Homo sapiens

Receptors in cell-cell communication lists:
1. xxx: listed by Kirouac 2010